ZKSCAN4 (Homo sapiens): relations recorded in Comparative Toxicogenomics Database
Gene-to-gene relations here were derived automatically, often by joining two papers through a shared chemical. They need not mean that one gene acts on the other.

ZKSCAN4 is affected by 2,3,7,8-tetrachlorodibenzodioxine [PMID 18061397]; 2-palmitoylglycerol [PMID 37199045]; CGP 52608 [PMID 28238834]; FR900359 [PMID 37730182]; Resveratrol [PMID 23557933]; acrylamide [PMID 32763439]; atrazine [PMID 22378314]; benzo[a]pyrene [PMID 18061397]; bisphenol A [PMID 22574217]; cyclosporin A [PMID 25562108]; formaldehyde [PMID 20655997]; iron dichloride [PMID 35984750]; methyl methanesulfonate [PMID 23649840]; temozolomide [PMID 31758290]; valproic acid [PMID 37505509].
ZKSCAN4 is in a complex with RORA.